superpathway of dimethylsulfoniopropanoate degradation

Source: MetaCyc pathway diagram

Identifier: PWY-6049

Processes:
1. a tetrahydrofolate + DMSP => 3-(methylsulfanyl)propanoate + a 5-methyltetrahydrofolate + H+
   catalysed by: DmdA
2. coenzyme A + ATP + 3-(methylsulfanyl)propanoate => 3-(methylsulfanyl)propanoyl-CoA + AMP + diphosphate
   catalysed by: DmdB
3. H+ + 3-(methylsulfanyl)propanoyl-CoA + an oxidized electron-transfer flavoprotein => 3-(methylsulfanyl)acryloyl-CoA + a reduced electron-transfer flavoprotein
   catalysed by: DmdC
4. 3-(methylsulfanyl)acryloyl-CoA + 2 H2O => coenzyme A + CO2 + acetaldehyde + methanethiol
   catalysed by: DmdD
5. DMSP => H+ + acrylate + dimethyl sulfide
   catalysed by: DddY [outer membrane-bounded periplasmic space] (inhibited by L-homocysteine [outer membrane-bounded periplasmic space], 3-(methylsulfanyl)propanoate [outer membrane-bounded periplasmic space]); dimethylsulfoniopropionate lyase (needs or is activated by glutathione); DddQ; DddL; DddP
